A KEGG ortholog group

## Functional classification
* KEGG Orthology (KO) > Brite Hierarchies > Protein families: genetic information processing > Transcription machinery
* Transcription machinery > Eukaryotic type > RNA polymerase III system > Basal transcription factors > TFIIIC

The ortholog described above: general transcription factor 3C polypeptide 1
KEGG ortholog K15199
Symbol: GTF3C1

## Genes in model organisms
* Homo sapiens (human): GTF3C1
* Mus musculus (house mouse): Gtf3c1
* Drosophila melanogaster (fruit fly): CG7099
* Caenorhabditis elegans (nematode): tftc-1
* Arabidopsis thaliana (thale cress): AT1G17450, AT1G59453
* Rattus norvegicus (rat): Gtf3c1
* Oryza sativa japonica (Japanese rice): 4330065, 4339658

## References
* Meissner W et al. The activity of transcription factor IIIC1 is impaired during differentiation of F9 cells. J Biol Chem 277:7148-56 (2002) doi:10.1074/jbc.M108721200
